SynGO synapse annotation of Rps7
Organism: Mus musculus
Type: Gene Ontology causal activity model
Rationale: 14/5/2018 Pim rule: NAS_CPLX_1 rationale: Polyribosomes are present in dendritic spines (PMID:12165474, electron microscopy). RS7 is a generally accepted constituent of the ribosome. No functions of RS7 are known independent from the ribosomal complex. Inference to term 'ribosome (GO:0005840)' part_of 'postsynapse (GO:0098794)' is trivial. C_ref CC: PMID:12165474 (dendritic spine head) P_inf CC: SynGO ID #611 P_inf CC additional: - Distler et al.(2014), PMID:25211037, Table S1, prep:synapse Complex membership: RS7 protein is a fixed member of the 40S ribosomal subunit complex. - Shown in crystal structure (PMID:28138070, see Fig.1, name: es7) - GO annotations to 'structural constituent of ribosome' (ISO and IEA). Experimental description: Briefly adult mouse brains (2-16 months, 20 animals, 10 g wet weight) were homogenized ... p. 915

Annotated activities:
1. activity of Rps7 [author statement without traceable support: PMID 16452087]
   occurs in: ribosome (part of postsynapse) [PMID 16452087]

Gene products: Rps7